Regulon: NrtR regulon
Organism: Bifidobacterium adolescentis ATCC 15703
Source: RegPrecise 3
Regulator type: Transcription factor
Size: 2 genes in 1 operons
Method: comparative genomics reconstruction; positions are relative to the first gene's start codon
Biological process: NAD biosynthesis
Effector: Adenosine diphosphate ribose
Regulator family: NrtR
Regulator locus tag: BAD_1071
Regulog: NrtR - Bifidobacteriaceae

Regulated operons:
- nrtR-niaP. Site: TTATAGTCATGTTGACTATAA at -79 (score 6.3). Genes: nrtR (BAD_1071): Nudix-related transcriptional regulator NrtR; niaP (BAD_1070): Niacin transporter NiaP.
